N-acetylneuraminate degradation in Bacillus cereus (strain ZK / E33L)

Class: Amino-sugar metabolism

Sub-pathway: D-fructose 6-phosphate from N-acetylneuraminate
Step 5 of 5: Glucosamine-6-phosphate deaminase, gene nagB (BCE33L3810), UniProt Q635M6, EC 3.5.99.6
  alpha-D-glucosamine 6-phosphate + H2O = beta-D-fructose 6-phosphate + NH4(+) [RHEA:12172]
  Function: Catalyzes the reversible isomerization-deamination of glucosamine 6-phosphate (GlcN6P) to form fructose 6-phosphate (Fru6P) and ammonium ion.
  Evidence for the pathway: by sequence model
